Curated chemical-gene interactions, Comparative Toxicogenomics Database
Organism: Homo sapiens

Interactions in context:
- the compound affects the localization of and results in increased activity of NR1I3 protein (PMID 30247703)

Compound: diphenamid (MeSH C004840)
